Organism: Saccharomyces cerevisiae S288C
Source: YHTP2008, clusters from affinity purification and mass spectrometry

Subunits:
CTK1
CTK2
CTK3

Related known complex: TFIIK complex (CTD kinase)

Complex: High-throughput cluster 140